Reaction catalysed:
- (S)-nicotine + A + H2O = (S)-6-hydroxynicotine + AH2
Rhea reactions: (S)-nicotine + A + H2O = (S)-6-hydroxynicotine + AH2 (RHEA:14769); (R)-nicotine + A + H2O = (R)-6-hydroxynicotine + AH2 (RHEA:42352)
Cofactors recorded on its proteins: Mo-molybdopterin cytosine dinucleotide (1), FAD (1), [2Fe-2S] cluster (1)
Pathways recorded on its proteins:
- Alkaloid degradation; nicotine degradation; 6-hydroxypseudooxynicotine from nicotine (R-isomer route) (3)
- Alkaloid degradation; nicotine degradation; 6-hydroxypseudooxynicotine from nicotine (S-isomer route) (3)

Swiss-Prot proteins (3 in 1 organisms):
- Paenarthrobacter nicotinovorans (Arthrobacter nicotinovorans): ndhL (Q93NH5), ndhM (Q59127), ndhS (Q59128)

This is EC 1.5.99.4, nicotine 6-hydroxylase.
Other names: D-nicotine oxidase; L-nicotine oxidase; nicotine dehydrogenase
Class: Oxidoreductases (EC 1.-.-.-) > Acting on the CH-NH group of donors (EC 1.5.-.-) > With other acceptors (EC 1.5.99.-)
Comments:
- A metalloprotein (FMN).
- The enzyme can act on both the naturally found (S)-enantiomer and the synthetic (R)-enantiomer of nicotine, with retention of configuration in both cases.
